Penilactam A, Penilactam B, Penilactam C biosynthetic gene cluster from Penicillium crustosum (MIBiG BGC0003237)

Organism: Penicillium crustosum (NCBI taxon 36656)
Biosynthetic class: NRPS, Type I; PKS, Type I
Locus: JBCAMJ010000005.1, positions 71657-91063. Evidence linking the locus to the compound: Knock-out studies [doi:10.1021/acs.orglett.4c03698]; Gene expression correlated with compound production [doi:10.1021/acs.orglett.4c03698]; Heterologous expression [doi:10.1021/acs.orglett.4c03698]; Homology-based prediction [doi:10.1021/acs.orglett.4c03698]
Annotation: completeness unknown, quality questionable.

Compounds
- Penilactam A: C16H19NO5, 305.1300 Da; SMILES CC(C1=CC(C)=C2C(CC3(CC)C(CNC3=O)(O)O2)=C1O)=O; structure evidence: NMR [doi:10.1021/acs.orglett.4c03698]
- Penilactam B: C24H25NO8, 455.1600 Da; SMILES OC1=C2C(OC(CNC3=O)(O)C3(CC4=C(O)C(C)=CC(C(C)=O)=C4O)C2)=C(C)C=C1C(C)=O; structure evidence: NMR [doi:10.1021/acs.orglett.4c03698]
- Penilactam C: C34H35NO11, 633.2200 Da; SMILES OC1=C2C(OC(CN(CC3=C(O)C(C(C)=O)=CC(C)=C3O)C4=O)(O)C4(CC5=C(O)C(C)=CC(C(C)=O)=C5O)C2)=C(C)C=C1C(C)=O; structure evidence: NMR [doi:10.1021/acs.orglett.4c03698]

References: doi:10.1021/acs.orglett.4c03698